Pathway figure: Process of autophagy is depicted in this figure, outlining its five primary stages: initiation, nucleation, elongation and maturation, fusion, and degradation
Paper: Investigating autophagy and miRNAs as therapeutic targets in leukemia. Mutaz Jamal-Al-khreisat, et al. Discov Oncol. 2026 Dec;17(NA). PMC13100181, F1
Text mining of the figure suggests these Homo sapiens genes: MTOR, ATG12, ATG7, ATG5, ATG3

Caption: The process of autophagy is depicted in this figure, outlining its five primary stages: initiation, nucleation, elongation and maturation, fusion, and degradation. It also emphasizes the molecular pathways and essential proteins involved in autophagy. These include PI3K (phosphatidylinositol 3 kinase), VPS34 (vacuolar protein sorting 34), ATG (autophagy-related proteins), ULK1 (UNC51-like kinase 1), FIP200 (FAK-family interacting protein of 200 kDa), mTOR (mammalian target of rapamycin), AMPK (5′ AMP-activated protein kinase), AKT (protein kinase B), MAPK (mitogen-activated protein kinase), LC3 (microtubule-associated protein light chain 3), LC3-I (the cytosolic form of LC3), and LC3-II (the lipid-conjugated form of LC3-I with phosphatidylethanolamine, PE)
